Caption: Predicted pathways for regulating rice drought memory response. The ABA/SnRK2-mediated pathway actives downstream genes in response to the first drought stress. ABA might act as memory factor to regulate genes related to photosynthesis, proline synthesis and ROS repair, result in accumulation of protective substances (such as proline) to respond to subsequent drought stress. During this process, TFs might also take part in regulating proline synthesis to accumulate proline. Broken lines indicate possible, but not confirmed, routes. Full lines represent the routes have been demonstrated in previous studies. Heatmap of memory transcripts involved in these pathways are shown.
Paper: Physiological and Transcriptome Analyses Reveal Short-Term Responses and Formation of Memory Under Drought Stress in Rice. Ping Li, et al. Front Genet. 2019;10:55. PMC6375884, F8
Pathway figure: Predicted pathways for regulating rice drought memory response
